Automatic matches of the figure's words to Homo sapiens gene names (unchecked): SLC7A11, GPX4, OTULIN, FTH1

Caption: Paradoxical effects of ferroptosis in chemotherapy resistance. Ferroptosis plays a dual role in tumor chemotherapy, acting as both a contributor to drug resistance and a potential strategy to enhance therapeutic efficacy. On one hand, dysregulation of ferroptosis pathways can lead to chemoresistance. In lung cancer, disturbances in ferroptosis signaling within TME contribute to cisplatin resistance. Similarly, in ovarian cancer, the mitochondrial chaperone protein DNAJC15 regulates sensitivity to cisplatin. In osteosarcoma, the linear deubiquitinase OTULIN prevents the proteasomal degradation of GPX4, thereby facilitating cisplatin resistance. In CRC, inhibiting GPX4 has been shown to help overcome OXA resistance. The transcription factor Nrf2, when upregulated, promotes the expression of antioxidant genes and increases GPX4 levels, while its inhibition reduces GPX4 expression and may restore drug sensitivity. Moreover, gut microbiota components such as Fusobacterium nucleatum and Clostridium have been implicated in mediating OXA resistance in CRC. (Right panel) On the other hand, ferroptosis can be leveraged to enhance the efficacy of chemotherapy. The ferroptosis inducer erastin, by inhibiting xCT, increases the sensitivity of cancer cells to anti–PD-L1 treatment and enhances the cytotoxicity of chemotherapeutic agents such as doxorubicin and topotecan, particularly in ovarian cancer cells that express P-gp and BCRP. Sorafenib induces ferroptosis by downregulating SLC7A11, thereby depleting intracellular GSH and promoting oxidative stress. Ferroptosis can also be triggered by mitochondrial dysfunction. In TNBC, co-treatment with CNSI-Fe reduces GPX4 levels, leading to ferroptotic cell death. Furthermore, the natural triterpenoid compound AA induces ferroptosis by accumulating GPX4 and FTH1 in tumor cells
Paper: Ferroptosis as a therapeutic target in cancer: mechanisms, immune interactions, and emerging strategies. Bufu Tang, et al. Mol Cancer. 2026;25(NA). PMC13195957, F8
Pathway figure: Paradoxical effects of ferroptosis in chemotherapy resistance
